SynGO synapse annotation of Cabp1
Organism: Mus musculus
Type: Gene Ontology causal activity model
Rationale: Fig.4: "Effect of Caldendrin Overexpression and Deletion on Morphology of Dendritic Spines in Hippocampal Neurons" Fig.5: "shRNA Knockdown of Caldendrin or Cortactin Abolishes BDNF-Induced Changes in Spine Density and Spine Size Potentiation" Fig.6: "Caldendrin Regulates Actin and Cortactin Turnover in Spines" Fig.7: "Lack of Caldendrin Causes Misarrangement of Spinous F-Actin at the Nanoscale Level" Fig.8: "Caldendrin-Knockout Mice Show Severely Diminished CA1 LTP and Impaired Performance in Hippocampus-Specific Memory Task due to Impaired Activity-Dependent Spine Stabilization". Experimental description: - Mouse: cald-/- - Overexpressed CABP1; Caldendrin is of rat species (traced back via blat analysis of seq TCCTGGCGGAGACAGCAGATA that only matches the rat genome)

Annotated activities:
1. activity of Cabp1 [PMID 29478916]
   part of: modification of postsynaptic actin cytoskeleton (occurs in glutamatergic synapse (part of hippocampal formation)) [PMID 29478916]

Gene products: Cabp1